UDP sugars

Source: MetaCrop pathway diagram (crop plants)

Processes:
1. ATP [cytosol] + D-galactose [cytosol] => alpha-D-galactose 1-phosphate [cytosol] + ADP [cytosol]
   catalysed by: galactokinase (EC 2.7.1.6) [cytosol]
2. UTP [cytosol] + alpha-D-galactose 1-phosphate [cytosol] <=> UDP-D-galactose [cytosol] + pyrophosphate [cytosol]
   catalysed by: UTP--hexose-1-phosphate uridylyltransferase (EC 2.7.7.10) [cytosol]
3. UTP [cytosol] + alpha-D-galactose 1-phosphate [cytosol] <=> pyrophosphate [cytosol] + UDP-D-galactose [cytosol]
   catalysed by: UTP-monosaccharide-1-phosphate uridylyltransferase (EC 2.7.7.64) [cytosol]
4. UDP-D-galactose [cytosol] <=> UDP-D-glucose [cytosol]
   catalysed by: UDP-glucose 4-epimerase (EC 5.1.3.2) [cytosol]
5. UTP [cytosol] + D-glucose 1-phosphate [cytosol] <=> PP [cytosol] + UDP-D-glucose [cytosol]
   catalysed by: UTP--glucose-1-phosphate uridylyltransferase (EC 2.7.7.9) [cytosol]
6. D-glucose 1-phosphate [cytosol] + UTP [cytosol] <=> UDP-D-glucose [cytosol] + pyrophosphate [cytosol]
   catalysed by: UTP-monosaccharide-1-phosphate uridylyltransferase (EC 2.7.7.64) [cytosol]
7. UDP-D-glucose [cytosol] <=> UDP-4-dehydro-6-deoxy- D-glucose [cytosol]
   catalysed by: UDP-glucose 4,6-dehydratase (EC 4.2.1.76) [cytosol]
8. UDP-4-dehydro-6-deoxy- D-glucose [cytosol] => UDP-4-keto-rhamnose [cytosol]
   catalysed by: 5.1.3.- [cytosol]
9. NADPH [cytosol] + UDP-4-keto-rhamnose [cytosol] + H+ [cytosol] => NADP+ [cytosol] + UDP-L-rhamnose [cytosol]
   catalysed by: 1.1.1.- [cytosol]
10. H2O [cytosol] + NAD+ [cytosol] + UDP-D-glucose [cytosol] => NADH [cytosol] + H+ [cytosol] + UDP-D-glucuronate [cytosol]
   catalysed by: UDP-glucose 6-dehydrogenase (EC 1.1.1.22) [cytosol]
11. myo-inositol [cytosol] + O2 [cytosol] => D-glucuronate [cytosol]
   catalysed by: inositol oxygenase (EC 1.13.99.1) [cytosol]
12. ATP [cytosol] + D-glucuronate [cytosol] => D-glucuronate 1-phosphate [cytosol] + ADP [cytosol]
   catalysed by: glucuronokinase (EC 2.7.1.43) [cytosol]
13. D-glucuronate 1-phosphate [cytosol] + UTP [cytosol] <=> pyrophosphate [cytosol] + UDP-D-glucuronate [cytosol]
   catalysed by: glucuronate-1-phosphate uridylyltransferase (EC 2.7.7.44) [cytosol]
14. D-glucuronate 1-phosphate [cytosol] + UTP [cytosol] <=> UDP-D-glucuronate [cytosol] + pyrophosphate [cytosol]
   catalysed by: UTP-monosaccharide-1-phosphate uridylyltransferase (EC 2.7.7.64) [cytosol]
15. UDP-D-glucuronate [cytosol] => CO2 [cytosol] + UDP-D-xylose [cytosol]
   catalysed by: UDP-glucuronate decarboxylase (EC 4.1.1.35) [cytosol]
16. UDP-D-xylose [cytosol] <=> UDP-L-arabinose [cytosol]
   catalysed by: UDP-arabinose 4-epimerase (EC 5.1.3.5) [Golgi membrane]
17. UDP-D-glucuronate [cytosol] => UDP-D-apiose [cytosol] + CO2 [cytosol]
   catalysed by: 4.1.1.- [cytosol]
18. UDP-D-glucuronate [cytosol] <=> UDP-galacturonate [cytosol]
   catalysed by: UDP-glucuronate 4-epimerase (EC 5.1.3.6) [Golgi membrane]
19. UDP-D-glucose [cytosol] + D-fructose [cytosol] + UDP-D-glucose [cytosol] <=> UDP [cytosol] + sucrose [cytosol]
   catalysed by: sucrose synthase (EC 2.4.1.13) [cytosol]
20. L-arabinose [cytosol] + ATP [cytosol] => ADP [cytosol] + L-arabinose 1-phosphate [cytosol]
   catalysed by: L-arabinokinase (EC 2.7.1.46) [cytosol]
21. UTP [cytosol] + L-arabinose 1-phosphate [cytosol] <=> UDP-L-arabinose [cytosol] + pyrophosphate [cytosol]
   catalysed by: UTP-monosaccharide-1-phosphate uridylyltransferase (EC 2.7.7.64) [cytosol]
